Organism: Bos taurus
Source: CORUM 5.0

Subunits:
RAB3A
SNAP25
STX1A
STX1B
SYT1
VAMP2

Complex: SNARE complex (STX1A, STX1B, SNAP25, RAB3A, SYT1, VAMP2)